Regulon: CadR-PbrR regulon
Species: Rhodopseudomonas palustris CGA009
Database: RegPrecise 3
Biological process: Lead resistance; Cadmium resistance
Effector: Lead ion, (Pb2+); Cadmium, ion (Cd2+)
Regulator family: MerR
Regulator locus tag: RPA3261
Regulog: CadR-PbrR - Rhizobiales
Regulator type: Transcription factor
Regulation mode: activator
Size: 1 genes in 1 operons
Method: comparative genomics reconstruction; positions are relative to the first gene's start codon

Regulated operons:
Operon cadA
  Site: ACCCTGTAGCCGCTACAGGGT at -59 (score 4.6)
  cadA (RPA3260): Lead, cadmium, zinc and mercury transporting ATPase (EC 3.6.3.3)
